[glutamine synthetase]-L-tyrosine (cpd42050) in ModelSEED biochemistry

Formed in:
- Phosphate + [glutamine synthetase]-O(4)-(5'-adenylyl)-L-tyrosine <=> ADP + [glutamine synthetase]-L-tyrosine (rxn51779)
Consumed in:
- ATP + [glutamine synthetase]-L-tyrosine <=> PPi + [glutamine synthetase]-O(4)-(5'-adenylyl)-L-tyrosine (rxn49213)